Reaction: NADH + decanal = NAD(+) + (-)-thujan-3-ol
Not balanced or not checked.

The same reaction in each source database:
- ModelSEED: NAD + 3 H+ + (-)-thujan-3-ol = NADH + Decanal

Names: alcohol dehydrogenase [NAD(P)+]; ALCOHOL-DEHYDROGENASE-NADP+-RXN.c.metaexp.CPD-14065_CPD-8490_NAD_NADH; alcohol dehydrogenase [NAD(P)]; alcohol:NAD(P)+ oxidoreductase; aldehyde reductase (NADPH/NADH); retinal reductase; alcohol dehydrogenase [NAD(P)(+)]
EC numbers: 1.1.1.71 (alcohol dehydrogenase [NAD(P)(+)])
Source identifiers: ModelSEED rxn36007
MetaNetX MNXR181342
